Data on one enzyme class from the literature (BRENDA)
Reaction: [protein]-Npi-phospho-L-histidine + 2-O-(alpha-D-mannopyranosyl)-D-glycerate [side 1] = [protein]-L-histidine + 2-O-(6-phospho-alpha-D-mannopyranosyl)-D-glycerate [side 2]

Natural substrates and products:
- [protein]-Npi-phospho-L-histidine + 2-O-alpha-mannosyl-D-glycerate [side 1] -> [protein]-L-histidine + 2-O-(6-phospho-alpha-D-mannosyl)-D-glycerate [side 2]; Escherichia coli [Sampaio 2004]

KM:
- 0.01 mM for 2-O-alpha-mannosyl-D-glycerate [side 1] (apparent value, at pH 7.6, temperature not specified in the publication); Escherichia coli [Sampaio 2004]

Expression:
- up-regulated (deletion of mngR results in the up-regulation of the gene mngA); Escherichia coli [Sampaio 2004]

Localisation:
- membrane; Escherichia coli [Sampaio 2004]

Enzyme: EC 2.7.1.195: protein-Npi-phosphohistidine-2-O-alpha-mannosyl-D-glycerate phosphotransferase.
Class: Transferases > Transferring phosphorus-containing groups > Phosphotransferases with an alcohol group as acceptor
Synonyms: 2-O-alpha-mannosyl-D-glycerate PTS permease, EIImannosylglycerate, EIIMngA, Frx, HrsA, IIHrsA, IIMngA, mngA
Protein:
- mngA (P54745); Escherichia coli [Sampaio 2004]
Names used:
- HrsA; Escherichia coli [Sampaio 2004]
- mngA; Escherichia coli [Sampaio 2004]

References:
[Sampaio 2004] Sampaio, M.; Chevance, F.; Dippel, R.; Eppler, T.; Schlegel, A.; Boos, W.; Lu, Y.; Rock, C. Phosphotransferase-mediated transport of the osmolyte 2-O-alpha-mannosyl-D-glycerate in Escherichia coli occurs by the product of the mngA (hrsA) gene and is regulated by the mngR (farR) gene product acting as repressor (2004), J. Biol. Chem., 279, 5537-5548.